Reaction: N-Acetyl-beta-D-glucosaminyl-1,2-alpha-D-mannosyl-1,3-(N-acetyl-beta-D-glucosaminyl-1,2-alpha-D-mannosyl-1,6)-(N-acetyl-beta-D-glucosaminyl-1,4)-beta-D-mannosyl-1,4-N-acetyl-beta-D-glucosaminyl-R [side 1] = N-Acetyl-beta-D-glucosaminyl-1,2-alpha-D-mannosyl-1,3-(N-acetyl-beta-D-glucosaminyl-1,2-alpha-D-mannosyl-1,6)-(N-acetyl-beta-D-glucosaminyl-1,4)-beta-D-mannosyl-1,4-N-acetyl-beta-D-glucosaminyl-R [side 2]
Mass and charge balanced. Transport between compartments.

The same reaction in each source database:
- BiGG: N-Acetyl-beta-D-glucosaminyl-1,2-alpha-D-mannosyl-1,3-(N-acetyl-beta-D-glucosaminyl-1,2-alpha-D-mannosyl-1,6)-(N-acetyl-beta-D-glucosaminyl-1,4)-beta-D-mannosyl-1,4-N-acetyl-beta-D-glucosaminyl-R [model boundary] = N-Acetyl-beta-D-glucosaminyl-1,2-alpha-D-mannosyl-1,3-(N-acetyl-beta-D-glucosaminyl-1,2-alpha-D-mannosyl-1,6)-(N-acetyl-beta-D-glucosaminyl-1,4)-beta-D-mannosyl-1,4-N-acetyl-beta-D-glucosaminyl-R [extracellular]
- BiGG: N-Acetyl-beta-D-glucosaminyl-1,2-alpha-D-mannosyl-1,3-(N-acetyl-beta-D-glucosaminyl-1,2-alpha-D-mannosyl-1,6)-(N-acetyl-beta-D-glucosaminyl-1,4)-beta-D-mannosyl-1,4-N-acetyl-beta-D-glucosaminyl-R [extracellular] = N-Acetyl-beta-D-glucosaminyl-1,2-alpha-D-mannosyl-1,3-(N-acetyl-beta-D-glucosaminyl-1,2-alpha-D-mannosyl-1,6)-(N-acetyl-beta-D-glucosaminyl-1,4)-beta-D-mannosyl-1,4-N-acetyl-beta-D-glucosaminyl-R [Golgi]
- BiGG: N-Acetyl-beta-D-glucosaminyl-1,2-alpha-D-mannosyl-1,3-(N-acetyl-beta-D-glucosaminyl-1,2-alpha-D-mannosyl-1,6)-(N-acetyl-beta-D-glucosaminyl-1,4)-beta-D-mannosyl-1,4-N-acetyl-beta-D-glucosaminyl-R [lysosome] = N-Acetyl-beta-D-glucosaminyl-1,2-alpha-D-mannosyl-1,3-(N-acetyl-beta-D-glucosaminyl-1,2-alpha-D-mannosyl-1,6)-(N-acetyl-beta-D-glucosaminyl-1,4)-beta-D-mannosyl-1,4-N-acetyl-beta-D-glucosaminyl-R [extracellular]

Names: N-Acetyl-beta-D-glucosaminyl-1,2-alpha-D-mannosyl-1,3-(N-acetyl-beta-D-glucosaminyl-1,2-alpha-D-mannosyl-1,6)-(N-acetyl-beta-D-glucosaminyl-1,4)-beta-D-mannosyl-1,4-N-acetyl-beta-D-glucosaminyl-R exchange; N2m2nmasn transport, Golgi to extracellular; N2m2nmasn transport, extracellular to lysosome

Source identifiers: BiGG EX_n2m2nmasn_e, BiGG N2M2NMASNt, BiGG N2M2NMASNtly
MetaNetX MNXR101795
